ADAMTS9 (ADAM metallopeptidase with thrombospondin type 1 motif, 9)
Signalling relations curated in SPIKE. Organism: Homo sapiens.

Interacts with: RAPGEF4 (IP) [PMID 16713569]